MNXR164944: [histone H3]-lysine(9) N-methyltransferase

Reaction: a [histone H3]-L-lysine-9 (MNXM1089754) + S-adenosyl-L-methionine (MNXM1363767) = a [histone H3] N6-methyl-L-lysine-9 (MNXM1089755) + S-adenosyl-L-homocysteine (MNXM1102167) + H(+) (MNXM1)
Mass and charge balanced.
Compounds:
- a [histone H3]-L-lysine-9 (MNXM1089754; metacycM:Histone-H3-K9), C6H13N2O*2, charge 1, SMILES [*]N[C@@H](CCCC[NH3+])C([*])=O
- S-adenosyl-L-methionine (MNXM1363767; chebi:59789), C15H23N6O5S, charge 1, SMILES C[S+](CC[C@H]([NH3+])C(=O)[O-])C[C@H]1O[C@@H](N2C=NC3=C2N=CN=C3N)[C@H](O)[C@@H]1O
- a [histone H3] N6-methyl-L-lysine-9 (MNXM1089755; metacycM:Histone-H3-K9m1), C7H15N2O*2, charge 1, SMILES [*]N[C@@H](CCCC[NH2+]C)C([*])=O
- S-adenosyl-L-homocysteine (MNXM1102167; chebi:57856), C14H20N6O5S, charge 0, SMILES NC1=NC=NC2=C1N=CN2[C@@H]1O[C@H](CSCC[C@H]([NH3+])C(=O)[O-])[C@@H](O)[C@H]1O
- H(+) (MNXM1; mnx:PROTON), H, charge 1, SMILES [H+]
EC numbers: 2.1.1.367 ([histone H3]-lysine(9) N-methyltransferase)

The same reaction in each source database:
- MetaCyc RXN-20599: S-adenosyl-L-methionine + a [histone H3]-L-lysine-9 => S-adenosyl-L-homocysteine + a [histone H3] N6-methyl-L-lysine-9 + H+
